Transport in Escherichia coli DH1
Subsystem of iEcDH1_1363, a genome-scale metabolic model of Escherichia coli DH1. It holds 18 reactions and 17 genes.
The model file names no subsystems; reactions are grouped by the subsystem or pathway that their identifiers have in BiGG, VMH, KEGG or MetaCyc, so a group may be only a fragment of its pathway.

- Periplasmic protein disulfide isomerase I (reduced) [periplasm] + Ubiquinone-8 [cytosol] -> Periplasmic protein disulfide isomerase I (oxidized) [periplasm] + Ubiquinol-8 [cytosol]. DsbA protein reoxidation reaction (aerobic), encoded by EcDH1_4126 and EcDH1_2463.
- Periplasmic protein disulfide isomerase I (reduced) [periplasm] + Menaquinone 8 [cytosol] -> Periplasmic protein disulfide isomerase I (oxidized) [periplasm] + Menaquinol 8 [cytosol]. DsbA protein reoxidation reaction (anaerobic), encoded by EcDH1_4126 and EcDH1_2463.
- N Ribosylnicotinamide [periplasm] -> N Ribosylnicotinamide [cytosol]. Nicotinamide riboside transport, encoded by EcDH1_2891.
- H+ [periplasm] + Octadecanoate (n-C18:0) [periplasm] -> H+ [cytosol] + Octadecanoate (n-C18:0) [cytosol]. Octadecanoate transport via proton symport, encoded by EcDH1_1311.
- L-gulonate [extracellular space] <-> L-gulonate [periplasm]. L-gulonate transport, encoded by EcDH1_3366 or EcDH1_2269 or EcDH1_1443.
- H+ [periplasm] + Octadecenoate (n-C18:1) [periplasm] -> H+ [cytosol] + Octadecenoate (n-C18:1) [cytosol]. Octadecenoate transport via proton symport, encoded by EcDH1_1311.
- H+ [periplasm] + Tetradecanoate (n-C14:0) [periplasm] -> H+ [cytosol] + Tetradecanoate (n-C14:0) [cytosol]. Tetradecanoate transport via proton symport, encoded by EcDH1_1310.
- Glycine betaine [periplasm] + H+ [periplasm] <-> Glycine betaine [cytosol] + H+ [cytosol]. Glycine betaine transport via proton symport (periplasm), encoded by EcDH1_3881.
- H+ [periplasm] + Hexadecanoate (n-C16:0) [periplasm] -> H+ [cytosol] + Hexadecanoate (n-C16:0) [cytosol]. Hexadecanoate transport via proton symport, encoded by EcDH1_1313.
- 1-deoxy-D-xylulose [extracellular space] <-> 1-deoxy-D-xylulose [periplasm]. 1-deoxy-d-xyluose transport, encoded by EcDH1_3366 or EcDH1_2269 or EcDH1_1443.
- Chitobiose [periplasm] + Phosphoenolpyruvate [cytosol] -> Chitobiose-6-phosphate [cytosol] + Pyruvate [cytosol]. Chitobiose transport via PTS, encoded by EcDH1_1906 and EcDH1_1904 and EcDH1_1905 and EcDH1_1246 and EcDH1_1245. Closed in the default model.
- Dodecanoate (n-C12:0) [periplasm] + H+ [periplasm] -> Dodecanoate (n-C12:0) [cytosol] + H+ [cytosol]. Dodecanoate transport via proton symport, encoded by EcDH1_1310.
- H+ [periplasm] + Myo-Inositol [periplasm] -> H+ [cytosol] + Myo-Inositol [cytosol]. Myo-inositol transport, no gene assigned.
- H+ [extracellular space] + Myo-Inositol [extracellular space] <-> H+ [cytosol] + Myo-Inositol [cytosol]. Inositol transport in via proton symport, no gene assigned.
- Tricarballylate [extracellular space] -> Tricarballylate [periplasm]. Tricarballylate transport into periplasm, no gene assigned.
- L-Leucine [periplasm] + Sodium [periplasm] <-> L-Leucine [cytosol] + Sodium [cytosol]. L-leucine transport in via sodium symport, encoded by EcDH1_3208.
- 4-Hydroxy-L-threonine [extracellular space] <-> 4-Hydroxy-L-threonine [periplasm]. 4-hydroxy-L-threonine transport, encoded by EcDH1_3366 or EcDH1_2269 or EcDH1_1443.
- Agmatine [periplasm] + Putrescine [cytosol] <-> Agmatine [cytosol] + Putrescine [periplasm]. Agmatine/putrescine antiporter (periplasm), encoded by EcDH1_3053.